Ortholog: transposase
KEGG ortholog K07487

## Functional classification
- KEGG Orthology (KO) > Not Included in Pathway or Brite > Unclassified: genetic information processing > Replication and repair

## Genes in model organisms
- Pseudomonas aeruginosa PAO1: PA0691, PA1368

## Cross-references
- COG: COG3666
